Functional roles, each with the reactions it catalyses.

Heptaprenyl diphosphate synthase component I (EC 2.5.1.30)
  rxn01486: Isopentenyldiphosphate + Farnesyldiphosphate => PPi + Geranylgeranyl diphosphate
  rxn03891: Isopentenyldiphosphate + all-trans-Hexaprenyl diphosphate => PPi + all-trans-Heptaprenyl diphosphate
  rxn03892: Isopentenyldiphosphate + pendp => PPi + all-trans-Hexaprenyl diphosphate
  rxn05287: Isopentenyldiphosphate + Geranylgeranyl diphosphate => PPi + pendp
Heptaprenyl diphosphate synthase component II (EC 2.5.1.30)
  rxn01486: Isopentenyldiphosphate + Farnesyldiphosphate => PPi + Geranylgeranyl diphosphate
  rxn03891: Isopentenyldiphosphate + all-trans-Hexaprenyl diphosphate => PPi + all-trans-Heptaprenyl diphosphate
  rxn03892: Isopentenyldiphosphate + pendp => PPi + all-trans-Hexaprenyl diphosphate
  rxn05287: Isopentenyldiphosphate + Geranylgeranyl diphosphate => PPi + pendp
Oligopeptide ABC transporter, periplasmic oligopeptide-binding protein oppA (TC 3.A.1.5.1)
  rxn05533: H2O [inside] + ATP [inside] + ala-L-asp-L [outside] => ADP [inside] + Phosphate [inside] + H+ [inside] + ala-L-asp-L [inside]
  rxn05534: H2O [inside] + ATP [inside] + gly-glu-L [outside] => ADP [inside] + Phosphate [inside] + H+ [inside] + gly-glu-L [inside]
  rxn05535: H2O [inside] + ATP [inside] + Gly-Met [outside] => ADP [inside] + Phosphate [inside] + H+ [inside] + Gly-Met [inside]
  rxn05536: H2O [inside] + ATP [inside] + met-L-ala-L [outside] => ADP [inside] + Phosphate [inside] + H+ [inside] + met-L-ala-L [inside]
  rxn05537: H2O [inside] + ATP [inside] + gly-asp-L [outside] => ADP [inside] + Phosphate [inside] + H+ [inside] + gly-asp-L [inside]
  rxn05538: H2O [inside] + ATP [inside] + gly-pro-L [outside] => ADP [inside] + Phosphate [inside] + H+ [inside] + gly-pro-L [inside]
  rxn05539: H2O [inside] + ATP [inside] + Cys-Gly [outside] => ADP [inside] + Phosphate [inside] + H+ [inside] + Cys-Gly [inside]
  rxn05540: H2O [inside] + ATP [inside] + Ala-Gln [outside] => ADP [inside] + Phosphate [inside] + H+ [inside] + Ala-Gln [inside]
  rxn05541: H2O [inside] + ATP [inside] + ala-L-glu-L [outside] => ADP [inside] + Phosphate [inside] + H+ [inside] + ala-L-glu-L [inside]
  rxn05542: H2O [inside] + ATP [inside] + L-alanylglycine [outside] => ADP [inside] + Phosphate [inside] + H+ [inside] + L-alanylglycine [inside]
  rxn05543: H2O [inside] + ATP [inside] + Ala-His [outside] => ADP [inside] + Phosphate [inside] + H+ [inside] + Ala-His [inside]
  rxn05544: H2O [inside] + ATP [inside] + Ala-Leu [outside] => ADP [inside] + Phosphate [inside] + H+ [inside] + Ala-Leu [inside]
  rxn05545: H2O [inside] + ATP [inside] + ala-L-Thr-L [outside] => ADP [inside] + Phosphate [inside] + H+ [inside] + ala-L-Thr-L [inside]
  rxn05546: H2O [inside] + ATP [inside] + gly-asn-L [outside] => ADP [inside] + Phosphate [inside] + H+ [inside] + gly-asn-L [inside]
  rxn05547: H2O [inside] + ATP [inside] + Gly-Gln [outside] => ADP [inside] + Phosphate [inside] + H+ [inside] + Gly-Gln [inside]
  rxn12848: H2O [inside] + ATP [inside] + Gly-Cys [outside] => ADP [inside] + Phosphate [inside] + H+ [inside] + Gly-Cys [inside]
  rxn12849: H2O [inside] + ATP [inside] + Gly-Leu [outside] => ADP [inside] + Phosphate [inside] + H+ [inside] + Gly-Leu [inside]
  rxn12850: H2O [inside] + ATP [inside] + Gly-Phe [outside] => ADP [inside] + Phosphate [inside] + H+ [inside] + Gly-Phe [inside]
  rxn12851: H2O [inside] + ATP [inside] + Gly-Tyr [outside] => ADP [inside] + Phosphate [inside] + H+ [inside] + Gly-Tyr [inside]

Name of this SEED subsystem: Sex pheromones in Enterococcus faecalis and other Firmicutes
Class: Regulation and Cell signaling